Pathway figure: Advances in circular RNAs and their role in glioma (Review)
Paper: Advances in circular RNAs and their role in glioma (Review). Yuhao Zhang, et al. Int J Oncol. 2020 Jul;57(1):67-79. PMC7252450, F4
Possible Homo sapiens genes, matched automatically to the figure's text: NFIX, MMP9, MIR544A, CTNNB1, HOXB7, MIR379, CDK4, CFH, MIR422A, NT5E, PI3, SOX4, NOVA2, IGF2BP3, MIR654, HIPK3, HNF1B, STAT3, FZD7, CDK2, MIR661, EGFR, TTBK2, MIR638

Caption: Functions and clinical significance of circRNAs in glioma. (A) Representative diagram of circRNAs involved in the regulation of glioma cell proliferation, migration, invasion, etc. Multiple identified circRNAs act as miRNA sponges and subsequently upregulate the relevant target gene expression level. These target genes or proteins further regulate downstream factors associated with cancer signaling pathways via acting as transcriptional factors or regulatory proteins and other mechanisms. For example, circ-NFIX activates the Notch signaling pathway through miR-34a-5p. (B) Representative diagram of circRNAs involved in the regulation of glioma cell proliferation, migration, invasion, etc. Multiple identified circRNAs act as miRNA sponges and subsequently downregulate the relevant target gene expression level. These target genes or proteins further regulate downstream factors associated with cancer signaling pathways via acting as transcriptional factors or regulatory proteins and other mechanisms. For example, cir-ITCH activates the Wnt/β-catenin signaling pathway through miR-214. circRNA, circular RNA.
